Thr_leader regulon
Vibrio vulnificus CMCP6, RegPrecise 3

Biological process: Threonine biosynthesis
Regulator family: RF00506
Regulog: Thr_leader - Vibrionales
Regulator type: RNA regulatory element
Size: 3 genes in 1 operons
Method: comparative genomics reconstruction; positions are relative to the first gene's start codon

Regulated operons:
- thrA-thrB-thrC. Element: AGCCAACTAGTAATG... at -154 (score 66.8). Genes: thrA (VV1_0545): Aspartokinase (EC 2.7.2.4) / Homoserine dehydrogenase (EC 1.1.1.3); thrB (VV1_0544): Homoserine kinase (EC 2.7.1.39); thrC (VV1_0543): Threonine synthase (EC 4.2.3.1).
